[butirosin acyl-carrier protein]--L-glutamate ligase
Rhea reaction RHEA:53952

Enzyme classification: EC 6.2.1.39, [butirosin acyl-carrier protein]--L-glutamate ligase
Equation: 4-aminobutanoyl-[BtrI ACP] + L-glutamate + ATP = 4-(gamma-L-glutamylamino)butanoyl-[BtrI ACP] + ADP + phosphate + H(+)
Left side:
- 4-aminobutanoyl-[BtrI ACP]: GENERIC:13744; reactive part O-[S-4-aminobutanoylpantetheine-4'-phosphoryl]serine residue (CHEBI:137997)
- L-glutamate [L-glutamate(1−)]: CHEBI:29985; formula C5H8NO4, charge -1; SMILES [NH3+][C@@H](CCC(=O)[O-])C(=O)[O-]
- ATP [ATP(4−)]: CHEBI:30616; formula C10H12N5O13P3, charge -4; SMILES Nc1ncnc2c1ncn2[C@@H]1O[C@H](COP(=O)([O-])OP(=O)([O-])OP(=O)([O-])[O-])[C@@H](O)[C@H]1O
Right side:
- 4-(gamma-L-glutamylamino)butanoyl-[BtrI ACP]: GENERIC:13745; reactive part O-[S-4-(gamma-L-glutamylamino)butanoylpantetheine-4'-phosphoryl]serine residue (CHEBI:137998)
- ADP [ADP(3−)]: CHEBI:456216; formula C10H12N5O10P2, charge -3; SMILES Nc1ncnc2c1ncn2[C@@H]1O[C@H](COP(=O)([O-])OP(=O)([O-])[O-])[C@@H](O)[C@H]1O
- phosphate [hydrogenphosphate]: CHEBI:43474; formula HO4P, charge -2; SMILES O=P([O-])([O-])O
- H(+) [hydron]: CHEBI:15378; formula H, charge 1; SMILES [H+]
Reaction SMILES (left to right): *N[C@@H](COP(=O)([O-])OCC(C)(C)[C@@H](O)C(=O)NCCC(=O)NCCSC(=O)CCC[NH3+])C(*)=O.[NH3+][C@@H](CCC(=O)[O-])C(=O)[O-].NC1=NC=NC2=C1N=CN2[C@@H]1O[C@H](COP(=O)([O-])OP(=O)([O-])OP(=O)([O-])[O-])[C@@H](O)[C@H]1O>>*N[C@@H](COP(=O)([O-])OCC(C)(C)[C@@H](O)C(=O)NCCC(=O)NCCSC(=O)CCCNC(=O)CC[C@H]([NH3+])C(=O)[O-])C(*)=O.NC1=NC=NC2=C1N=CN2[C@@H]1O[C@H](COP(=O)([O-])OP(=O)([O-])[O-])[C@@H](O)[C@H]1O.O=P([O-])([O-])O.[H+]
Status: approved, chemically balanced.
Cross-references: MetaCyc RXN-13215; KEGG R08906

Enzymes curated in Swiss-Prot (1 proteins, 1 organisms):
- Niallia circulans (Bacillus circulans): btrJ, [Butirosin acyl-carrier protein]--L-glutamate ligase (Q4H4E7; experimental; PMID:15975512)

Literature: PMID:15975512, PMID:17462573
